MNXR170779: reaction in the MetaNetX namespace

Reaction: UDP (MNXM1102128) + H(+) (MNXM1) + a globoside GalGb3Cer (MNXM742407) = UDP-alpha-D-galactose (MNXM1104754) + a globoside Gb3Cer (MNXM1371198)
Mass and charge balanced.
Compounds:
- UDP (MNXM1102128; chebi:58223), C9H11N2O12P2, charge -3, SMILES O=C1C=CN([C@@H]2O[C@H](COP(=O)([O-])OP(=O)([O-])[O-])[C@@H](O)[C@H]2O)C(=O)N1
- H(+) (MNXM1; mnx:PROTON), H, charge 1, SMILES [H+]
- a globoside GalGb3Cer (MNXM742407; chebi:140743), C28H47NO23*2, charge 0, SMILES [*]C(=O)N[C@@H](CO[C@@H]1O[C@H](CO)[C@@H](O[C@@H]2O[C@H](CO)[C@H](O[C@H]3O[C@H](CO)[C@H](O)[C@H](O[C@H]4O[C@H](CO)[C@H](O)[C@H](O)[C@H]4O)[C@H]3O)[C@H](O)[C@H]2O)[C@H](O)[C@H]1O)[C@@H]([*])O
- UDP-alpha-D-galactose (MNXM1104754; chebi:66914), C15H22N2O17P2, charge -2, SMILES O=C1C=CN([C@@H]2O[C@H](COP(=O)([O-])OP(=O)([O-])O[C@H]3O[C@H](CO)[C@H](O)[C@H](O)[C@H]3O)[C@@H](O)[C@H]2O)C(=O)N1
- a globoside Gb3Cer (MNXM1371198; chebi:88154), C22H37NO18*2, charge 0, SMILES [*]C(=O)N[C@@H](CO[C@@H]1O[C@H](CO)[C@@H](O[C@@H]2O[C@H](CO)[C@H](O[C@H]3O[C@H](CO)[C@H](O)[C@H](O)[C@H]3O)[C@H](O)[C@H]2O)[C@H](O)[C@H]1O)[C@@H]([*])O

The same reaction in each source database:
- Rhea 56740: a globoside Gb3Cer + UDP-alpha-D-galactose = a globoside GalGb3Cer + UDP + H(+)
